Escherichia coli str. B substr. BL21(DE3) (BioModels MODEL2408040002): Phenylalanine metabolism
Organism: Escherichia coli
14 reactions and 17 genes.
The model assigns no subsystems; reactions are grouped by the KEGG pathway of their KEGG reaction, so a group may be only a fragment of its pathway.

1. Cinnamate dioxygenase (CINNDO), EC 1.14.12.19
   Trans-Cinnamate + H+ + NADH + O2 → Cis-3-(3-carboxyethenyl)-3,5-cyclohexadiene-1,2-diol + NAD+  (cytosol)
   Genes: hcaC and hcaD and hcaE and hcaF

2. 2,3-dihydroxycinnamate dehydrogenase (DHCIND), EC 1.3.1.87
   Cis-3-(3-carboxyethenyl)-3,5-cyclohexadiene-1,2-diol + NAD+ → 2,3-dihydroxicinnamic acid + H+ + NADH  (cytosol)
   Genes: hcaB

3. 2,3-dihydroxycinnamate 1,2-dioxygenase (DHCINDO), EC 1.13.11.16
   2,3-dihydroxicinnamic acid + O2 → H+ + 2-hydroxy-6-ketononatrienedioate  (cytosol)
   Genes: mhpB

4. 2-hydroxy-6-ketononotrienedioate hydrolase (HKNTDH), EC 3.7.1.14
   H2O + 2-hydroxy-6-ketononatrienedioate → Fumarate + H+ + 2-Oxopent-4-enoate  (cytosol)
   Genes: mhpC

5. 2-oxopent-4-enoate hydratase (OP4ENH), EC 4.2.1.80
   H2O + 2-Oxopent-4-enoate → 4-Hydroxy-2-oxopentanoate  (cytosol)
   Genes: mhpD

6. 4-hydroxy-2-oxopentanoate aldolase (HOPNTAL), EC 4.1.2.-, 4.1.2.n4, 4.1.3.39
   4-Hydroxy-2-oxopentanoate → Acetaldehyde + Pyruvate  (cytosol)
   Genes: mhpE

7. Acetaldehyde dehydrogenase (acetylating) (ACALD), EC 1.2.1.10
   Acetaldehyde + CoA + NAD+ ⇌ Acetyl-CoA + H+ + NADH  (cytosol)
   Genes: mhpF or adhE

8. 3-(3-hydroxy-phenyl)propionate hydroxylase (3HPPPNH), EC 1.14.13.127
   3-(3-hydroxy-phenyl)propionate + H+ + NADH + O2 → 3-(2,3-Dihydroxyphenyl)propanoate + H2O + NAD+  (cytosol)
   Genes: mhpA

9. 2,3-dihydroxypheylpropionate 1,2-dioxygenase (HPPPNDO), EC 1.13.11.16
   3-(2,3-Dihydroxyphenyl)propanoate + O2 → H+ + 2-Hydroxy-6-oxonona-2,4-diene-1,9-dioate  (cytosol)
   Genes: mhpB

10. 2-hydroxy-6-ketonona-2,4-dienedioic acid hydrolase (HKNDDH), EC 3.7.1.14
   H2O + 2-Hydroxy-6-oxonona-2,4-diene-1,9-dioate → H+ + 2-Oxopent-4-enoate + Succinate  (cytosol)
   Genes: mhpC

11. Phenylalanine transaminase (PHETA1), EC 2.6.1.1, 2.6.1.42, 2.6.1.5, 2.6.1.57, 2.6.1.58, 2.6.1.9
   2-Oxoglutarate + L-Phenylalanine ⇌ L-Glutamate + Phenylpyruvate  (cytosol)
   Genes: aspC or tyrB or ilvE

12. 3-hydroxycinnamate hydroxylase (3HCINNMH), EC 1.14.13.127
   3-hydroxycinnamic acid + H+ + NADH + O2 → 2,3-dihydroxicinnamic acid + H2O + NAD+  (cytosol)
   Genes: mhpA

13. Phenethylamine oxidase (PEAMNOpp), EC 1.4.3.21, 1.4.3.4, 1.4.3.6
   H2O + O2 + Phenethylamine → Hydrogen peroxide + Ammonium + Phenylacetaldehyde  (periplasm)
   Genes: tynA

14. Aldehyde dehydrogenase (phenylacetaldehyde, NAD) (ALDD19xr), EC 1.2.1.39, 1.2.1.5
   H2O + NAD+ + Phenylacetaldehyde ⇌ 2 H+ + NADH + Phenylacetic acid  (cytosol)
   Genes: feaB